MNXR183097: reaction in the MetaNetX namespace

Reaction: UDP (MNXM1102128) + (GlcNAc)1(MurNAc)1(D-Ala-D-Ala-Lys-D-Glu-Ala)1(PP-Und)1 (MNXM174076) = UDP-N-acetyl-alpha-D-glucosamine (MNXM1104529) + (MurNAc)1(D-Ala-D-Ala-Lys-D-Glu-Ala)1(PP-Und)1 (MNXM174105)
Not balanced or not checked.
Compounds:
- UDP (MNXM1102128; chebi:58223), C9H11N2O12P2, charge -3, SMILES O=C1C=CN([C@@H]2O[C@H](COP(=O)([O-])OP(=O)([O-])[O-])[C@@H](O)[C@H]2O)C(=O)N1
- (GlcNAc)1(MurNAc)1(D-Ala-D-Ala-Lys-D-Glu-Ala)1(PP-Und)1 (MNXM174076; seedM:cpd21679)
- UDP-N-acetyl-alpha-D-glucosamine (MNXM1104529; chebi:57705), C17H25N3O17P2, charge -2, SMILES CC(=O)N[C@H]1[C@@H](OP(=O)([O-])OP(=O)([O-])OC[C@H]2O[C@@H](N3C=CC(=O)NC3=O)[C@H](O)[C@@H]2O)O[C@H](CO)[C@@H](O)[C@@H]1O
- (MurNAc)1(D-Ala-D-Ala-Lys-D-Glu-Ala)1(PP-Und)1 (MNXM174105; seedM:cpd21680)

The same reaction in each source database:
- ModelSEED rxn39633: UDP-N-acetylglucosamine + (MurNAc)1(D-Ala-D-Ala-Lys-D-Glu-Ala)1(PP-Und)1 = UDP + (GlcNAc)1(MurNAc)1(D-Ala-D-Ala-Lys-D-Glu-Ala)1(PP-Und)1
